Pathway: fatty acid biosynthesis
Organism: Photorhabdus laumondii subsp. laumondii (strain DSM 15139 / CIP 105565 / TT01) (Photorhabdus luminescens subsp. laumondii)

Class: Lipid metabolism

Member: 3-hydroxydecanoyl-[acyl-carrier-protein] dehydratase, gene fabA (plu1772), UniProt Q7MB46, EC 4.2.1.59, 5.3.3.14
  a (3R)-hydroxyacyl-[ACP] = a (2E)-enoyl-[ACP] + H2O [RHEA:13097]
  (3R)-hydroxydecanoyl-[ACP] = (2E)-decenoyl-[ACP] + H2O [RHEA:41860]
  (2E)-decenoyl-[ACP] = (3Z)-decenoyl-[ACP] [RHEA:23568]
  Location: Cytoplasm
  Function: Necessary for the introduction of cis unsaturation into fatty acids. Catalyzes the dehydration of (3R)-3-hydroxydecanoyl-ACP to E-(2)-decenoyl-ACP and then its isomerization to Z-(3)-decenoyl-ACP. Can catalyze the dehydratase reaction for beta-hydroxyacyl-ACPs with saturated chain lengths up to 16:0, being most active on intermediate chain length.
  Evidence for the pathway: by sequence model
Member: Beta-ketoacyl-[acyl-carrier-protein] synthase III, gene fabH (plu2835), UniProt Q7N384, EC 2.3.1.180
  malonyl-[ACP] + acetyl-CoA + H(+) = 3-oxobutanoyl-[ACP] + CO2 + CoA [RHEA:12080]
  Location: Cytoplasm
  Evidence for the pathway: by sequence model
